Threonine and Lysine Metabolism in Methanosarcina barkeri str. Fusaro
Subsystem of iAF692, a genome-scale metabolic model of Methanosarcina barkeri str. Fusaro. It holds 12 reactions and 13 genes.

1. Dihydrodipicolinate synthase (DHDPS)
   L-Aspartate 4-semialdehyde + Pyruvate => 2,3-Dihydrodipicolinate + 2 H2O + H+  (cytosol)
   Genes: Mbar_A1150

2. Dihydrodipicolinate reductase (NADPH) (DHDPRy), EC 1.3.1.26
   2,3-Dihydrodipicolinate + H+ + NADPH => NADP+ + 2,3,4,5-Tetrahydrodipicolinate  (cytosol)
   Genes: Mbar_A1151

3. DAPDH
   2 H+ + NADPH + Ammonium + 2,3,4,5-Tetrahydrodipicolinate => Meso-2,6-Diaminoheptanedioate + NADP+  (cytosol)

4. Diaminopimelate decarboxylase (DAPDC), EC 4.1.1.20
   Meso-2,6-Diaminoheptanedioate + H+ => CO2 + L-Lysine  (cytosol)
   Genes: Mbar_A1641

5. Lysine 2,3-aminomutase (LYSAM), EC 5.4.3.2
   L-Lysine <=> (3S)-3,6-Diaminohexanoate  (cytosol)
   Genes: Mbar_A0670

6. BLAT
   (3S)-3,6-Diaminohexanoate + Acetyl-CoA => CoA + H+ + N-epsilon-acetyl-beta-lysine  (cytosol)
   Genes: Mbar_A0671

7. Lysyl-tRNA synthetase (LYSTRS), EC 6.1.1.6
   ATP + L-Lysine + TRNA(Lys) => AMP + L-Lysine-tRNA (Lys) + Diphosphate  (cytosol)
   Genes: Mbar_A1667 or Mbar_A1507

8. Homoserine kinase (HSK), EC 2.7.1.39
   ATP + L-Homoserine => ADP + H+ + O-Phospho-L-homoserine  (cytosol)

9. Threonine synthase (THRS), EC 4.2.3.1
   H2O + O-Phospho-L-homoserine => Phosphate + L-Threonine  (cytosol)
   Genes: Mbar_A3541 or Mbar_A2049

10. Threonine aldolase (THRA), EC 4.1.2.5, 4.1.2.48
   L-Threonine <=> Acetaldehyde + Glycine  (cytosol)
   Genes: Mbar_A2316

11. Threonyl-tRNA synthetase (THRTRS), EC 6.1.1.3
   ATP + L-Threonine + TRNA(Thr) => AMP + Diphosphate + L-Threonyl-tRNA(Thr)  (cytosol)
   Genes: Mbar_A2945

12. Homocitrate synthase (HCITS)
   Acetyl-CoA + 2-Oxoglutarate + H2O => CoA + H+ + 2 Hydroxybutane 1 2 4 tricarboxylate  (cytosol)
   Genes: Mbar_A2268 or Mbar_A2269